A KEGG ortholog group

[Functional classification]
- KEGG Orthology (KO) > Brite Hierarchies > Protein families: signaling and cellular processes > Transporters
- Transporters > Other transporters > Electrochemical potential-driven transporters

The ortholog described above: periplasmic iron binding protein
KEGG ortholog K07230
Symbol: p19, ftrA

[Cross-references]
- COG: COG3470
- TC: 2.A.108.2.4 2.A.108.2.9 2.A.108.2.10

[References]
- Chan AC et al. Structure and function of P19, a high-affinity iron transporter of the human pathogen Campylobacter jejuni. J Mol Biol 401:590-604 (2010) PMID:20600116
- Koch D et al. Characterization of a dipartite iron uptake system from uropathogenic Escherichia coli strain F11. J Biol Chem 286:25317-30 (2011) PMID:21596746
- Mathew A et al. A novel siderophore-independent strategy of iron uptake in the genus Burkholderia. Mol Microbiol 91:805-20 (2014) PMID:24354890
